EC 3.2.1.22, alpha-galactosidase (SABIO-RK enzyme)
Other names: alpha-D-galactoside galactohydrolase; melibiase; alpha-D-galactosidase; alpha-galactosidase A; alpha-galactoside galactohydrolase
Class: Hydrolases > Glycosidases > Hydrolysing O-glycosyl compounds

Reactions measured:
- H2O + Melibiose <-> D-Glucose + D-Galactose
- H2O + Raffinose <-> Sucrose + D-Galactose
- H2O + Galactosylglycerol <-> Glycerol + D-Galactose
- H2O + 1-alpha-D-Galactosyl-myo-inositol <-> D-Galactose + myo-Inositol
- H2O + Melibiitol <-> D-Mannose + D-Galactose
- H2O + Melibiitol <-> D-Galactose + D-Sorbitol
- H2O + Trihexosylceramide <-> Galactose + beta-D-Galactosyl-1,4-beta-D-glucosylceramide
- H2O + Stachyose <-> Raffinose + D-Galactose
- H2O + Digalactosylceramide <-> Galactose + Galactosylceramide
- H2O + Digalactosyl-diacylglycerol <-> Galactose + 1,2-Diacyl-3-beta-D-galactosyl-sn-glycerol
- H2O + D-Gal alpha 1->6D-Gal alpha 1->6D-Glucose <-> D-Galactose + Melibiose
- H2O + p-Nitrophenyl-beta-D-galactoside <-> beta-D-Galactose + p-Nitrophenol
- H2O + o-Nitrophenyl-beta-D-galactoside <-> beta-D-Galactose + o-Nitrophenol
- H2O + p-Nitrophenyl-alpha-D-galactoside <-> alpha-D-Galactose + p-Nitrophenol
- H2O + o-Nitrophenyl-alpha-D-galactoside <-> alpha-D-Galactose + o-Nitrophenol
- H2O + m-Nitrophenyl-alpha-D-galactoside <-> alpha-D-Galactose + 3-Nitrophenol
- H2O + p-Nitrophenyl-beta-L-arabinopyranoside <-> p-Nitrophenol + beta-L-Arabinopyranoside
- H2O + Gal-alpha1->3(Fuc-alpha1->2)Gal <-> beta-D-Galactose + Fucosyl-alpha1->2-galactose
- H2O + alpha-D-Galactosyl-1,3-beta-D-galactosyl-1,4-N-acetyl-D-glucosamine <-> beta-D-Galactose + N-Acetyllactosamine
- H2O + 4-Methylumbelliferyl-alpha-D-galactoside <-> alpha-D-Galactose + 4-Methylumbelliferone
- H2O + Digalactosylceramide <-> alpha-D-Galactose + Galactosylceramide
- H2O + Trihexosylceramide <-> alpha-D-Galactose + beta-D-Galactosyl-1,4-beta-D-glucosylceramide
- H2O + Galabiose <-> alpha-D-Galactose + beta-D-Galactose
- H2O + Globotriose <-> alpha-D-Galactose + beta-D-Galactosyl-1,4-beta-D-glucopyranose